MNXR124055: reaction in the MetaNetX namespace

Reaction: poly-beta-1,6-N-acetyl-D-glucosamine (MNXM726757) [side 1] = poly-beta-1,6-N-acetyl-D-glucosamine (MNXM726757) [side 2]
Mass and charge balanced. Transport between compartments.

The same reaction in each source database:
- MetaCyc TRANS-RXN0-549: poly-beta-1,6-N-acetyl-D-glucosamine [inside] => poly-beta-1,6-N-acetyl-D-glucosamine [outside]
